MNXR205629: reaction in the MetaNetX namespace

Reaction: 2 H(+) + dichloroacetate + chloride = dichloroacetyl chloride + H2O
Mass and charge balanced.
Compounds:
- H(+) (MNXM1; mnx:PROTON), H, charge 1, SMILES [H+]
- dichloroacetate (MNXM5126; chebi:28240), C2HCl2O2, charge -1, SMILES O=C([O-])C(Cl)Cl
- chloride (MNXM735978; chebi:17996), Cl, charge -1, SMILES [Cl-]
- dichloroacetyl chloride (MNXM7297; chebi:34688), C2HCl3O, charge 0, SMILES O=C(Cl)C(Cl)Cl
- H2O (WATER; mnx:WATER), H2O, charge 0, SMILES [H]O[H]

The same reaction in each source database:
- VMH HMR_7032: Water + Dichloroacetyl Chloride => h + Hydrochloric Acid + Dichloroacetate
